Synthesis of the GPI Anchor and Transfer of the Anchor to Proteins in Wild-Type and pnt1 Cells.For simplicity, some intermediates are not shown
Glycosylphosphatidylinositol-Anchored Proteins Are Required for Cell Wall Synthesis and Morphogenesis in Arabidopsis. C. Stewart Gillmor, et al. Plant Cell. 2005 Apr;17(4):1128-1140. PMC1087991, F8

Synthesis of the GPI Anchor and Transfer of the Anchor to Proteins in Wild-Type and pnt1 Cells.For simplicity, some intermediates are not shown. Enzymatic steps are as follows: 1, generation of GlcNAc-PI from UDP-GlcNAc and phosphatidylinositol; 2, deacetylation of GlcNAc-PI to GlcN-PI; 3, acylation of GlcN-PI; 4, GlcN-acyl-PI is flipped from cytosolic to lumenal side of ER; 5, first mannose transferred to GlcN-acyl-PI by PIG-M enzyme; 6, phosphoethanolamine side chain added to Man-GlcN-acyl-PI; 7 and 8, second and third mannoses added to EtNP-Man-GlcN-acyl-PI; 9, EtNP added to third mannose of Man-Man-(EtNP)Man-GlcN-acyl-PI; 10, transamidation transfer of C-terminal membrane bound protein precursor to GPI anchor; 11, secretion of GAP (by way of Golgi) to plasma membrane. Hatched box: proposed GPI anchor synthesis pathway in pnt1 cells (steps 1 to 6′). In the pnt1 mutant, steps 1 to 4 occur as in wild-type cells, but in the absence of PNT1 function, the first mannose is not added to GlcN-acyl-PI, and GPI-anchor biosynthesis is arrested (step 5′). In the absence of a complete GPI anchor, the C-terminal membrane-bound protein precursor cannot be transferred to a GPI anchor and is eventually degraded (step 6′). Figure modified from .

Automatic matches of the figure's words to Homo sapiens gene names (unchecked): GPI, PIGM, CFLAR
